Candidate Homo sapiens genes, from OCR of the figure and alias matching: FAP, MYC, APC
Candidate Mus musculus genes, from OCR of the figure and alias matching: Fap, Myc, Apc

Caption: Role of the APC tumor suppressor gene in signaling expression of genes regulating the polyamine pathway. Top (Normal), in individuals with normal APC (APCWT), the canonical WNT pathway controls MYC expression (in part regulated by APC) and MYC target genes, including ODC and other polyamine metabolic genes. Bottom (FAP), in genotypic patients with FAP, ODC activity and polyamine contents in apparently normal mucosa are elevated, compared with nongenotypic family members. In the ApcMin/+ mouse model, mutant APC is associated with an increase in ODC, a decrease in antizyme (OAZ) RNA, and a consequent increase in intestinal tumor and normal tissue polyamines. OAZ interacts with ODC 3A2 to initiate ODC degradation and inhibits polyamine transport.
Paper: Cancer pharmacoprevention: Targeting polyamine metabolism to manage risk factors for colon cancer. Eugene W. Gerner, et al. J Biol Chem. 2018 Nov 30;293(48):18770-18778. PMC6290143, F2
Pathway figure: Role of the APC tumor suppressor gene in signaling expression of genes regulating the polyamine pathway
